Pathway figure: Phase separation is associated with cGAS-related inflammation
Paper: Liquid‒liquid phase separation: a potentially fundamental mechanism of sepsis. Huiyi Chen, et al. Cell Death Discov. 2025;11(NA). PMC12234736, F4
Automatic matches of the figure's words to Homo sapiens gene names (unchecked): PCBP2, CGAS, TREX1, G3BP1, MAVS, TBK1, IRF7, IRF3, TRIM25

Caption: Following the recognition of dsDNA, cGAS forms liquid-like condensates to catalyse the synthesis of cGAMP, which in turn interacts with and activates the adaptor protein STING to trigger type I interferon production and inflammatory responses through TBK1 and IRF3 signalling. The LLPS of cGAS–DNA droplets not only inhibits TREX1 exonuclease activity but also restricts TREX1 to the droplet periphery. Specifically, the LLPS of cGAS–DNA prevents the TREX1-induced degradation of DNA to allow efficient sensing of pathogenic DNA, thus maintaining appropriate innate immune activation. Multiple cellular and viral proteins modulate the condensation of cGAS. For example, PCBP2 negatively regulates the cGAS-associated innate immune response to dsDNA virus infection by reducing the enzyme activity of cGAS. In contrast to PCBP2, G3BP1 promotes the phase separation of cGAS and cGAS-STING signalling by binding to cGAS. In addition, streptavidin, a pathogenic protein secreted from Streptomyces avidinii, promotes the phase separation of the cGAS‒DNA complex by interacting with cGAS. dsRNA drives the co-condensation of TRIM25 and G3BP1 to form stress granules, which are critical in activating the RNA sensor retinoic acid-inducible gene I protein (RIG-I) signalling pathway, thus restraining RNA virus infection. TRIM25 regulates RIG-I ubiquitination, promotes the phosphorylation of IRF7 and IRF3, and subsequently activates IFN-related immune responses
